haloperidol decanoate
Homo sapiens, Comparative Toxicogenomics Database, MeSH C033563

Haloperidol decanoate results in increased expression of protein:
- PRL (PMID 17873694)

Interactions in context:
- Aripiprazole inhibits the reaction [haloperidol decanoate results in increased expression of PRL protein] (PMID 17873694)
